Siah2 (MGI:MGI:108062)
Organism: Mus musculus
Type: Gene Ontology causal activity model

Annotated activities:
- Siah2 acts causally upstream of or within protein catabolic process [GO_REF:0000008]
- Siah2 acts causally upstream of or within negative regulation of canonical Wnt signaling pathway [GO_REF:0000008]
- Siah2 has ubiquitin-protein transferase activity [PMID 11884614]